Alanine, aspartate and glutamate metabolism /// Cyanoamino acid metabolism /// Nitrogen metabolism in an organism that the file does not name
Subsystem of OptFlux repository model iCM925, a genome-scale metabolic model of an organism that the file does not name. It holds 1 reaction and 1 gene.

- asn-L + h2o => asp-L + nh4 in the cytoplasm. L-asparaginase (EC 3.5.1.1, 3.5.1.38, 3.5.5.4), encoded by Cbei_2395.